Reaction: Protein N6-Methyl-L-Lysine + S-adenosyl-L-methionine = S-adenosyl-L-homocysteine + H(+) + Protein N6,N6-dimethyl-L-lysine
Mass and charge balanced.
Compounds:
- Protein N6-Methyl-L-Lysine (MNXM1089011; biggM:M00213), C8H15N3O2*2, charge 0, SMILES [*]NC(=O)[C@H](CCCCNC)NC([*])=O
- S-adenosyl-L-methionine (MNXM1363767; chebi:59789), C15H23N6O5S, charge 1, SMILES C[S+](CC[C@H]([NH3+])C(=O)[O-])C[C@H]1O[C@@H](N2C=NC3=C2N=CN=C3N)[C@H](O)[C@@H]1O
- S-adenosyl-L-homocysteine (MNXM1102167; chebi:57856), C14H20N6O5S, charge 0, SMILES NC1=NC=NC2=C1N=CN2[C@@H]1O[C@H](CSCC[C@H]([NH3+])C(=O)[O-])[C@@H](O)[C@H]1O
- H(+) (MNXM1; mnx:PROTON), H, charge 1, SMILES [H+]
- Protein N6,N6-dimethyl-L-lysine (MNXM4089; chebi:8552), C9H17N3O2*2, charge 0, SMILES [*]NC(=O)[C@H](CCCCN(C)C)NC([*])=O

The same reaction in each source database:
- BiGG: S-Adenosyl-L-homocysteine + Protein N6,N6-dimethyl-L-lysine = S-Adenosyl-L-methionine + Protein N6-Methyl-L-Lysine

Names: S-Adenosyl-L-Methionine:Cytochrome-C-L-Lysine N6-Methyltransferase

Source identifiers: BiGG HMR_6976
MetaNetX MNXR158842
